Pathway figure: Enhance Ethanol Sensing Performance of Fe-Doped Tetragonal SnO2 Films on Glass Substrate with a Proposed Mathematical Model for Diffusion in Porous Media
Paper: Enhance Ethanol Sensing Performance of Fe-Doped Tetragonal SnO2 Films on Glass Substrate with a Proposed Mathematical Model for Diffusion in Porous Media. Juan G. Sotelo, et al. Sensors (Basel). 2024 Jul;24(14). PMC11281093, F1

Caption: Schematic representation of Fe-doped SnO2 synthesis pathway
